PAK5 (p21 (RAC1) activated kinase 5)
Homo sapiens, iPTMnet

Substrates (phosphorylation sites) (2):
- CTNND1 (catenin delta 1): S288 (UniProt); PMID 18220336
- RAF1 (Raf-1 proto-oncogene, serine/threonine kinase): S338 (UniProt); PMID 11733498
